MNXR101451: 2C-methyl-D-erythritol 2,4 cyclo diphosphate dehydratase(NADP),apicoplast

Reaction: 2-C-methyl-D-erythritol 2,4-cyclic diphosphate + H(+) + NADPH = 1-hydroxy-2-methyl-2-(E)-butenyl 4-diphosphate + NADP(+) + H2O
Mass and charge balanced.
Compounds:
- 2-C-methyl-D-erythritol 2,4-cyclic diphosphate (MNXM1168; chebi:58483), C5H10O9P2, charge -2, SMILES C[C@@]1(CO)OP(=O)([O-])OP(=O)([O-])OC[C@H]1O
- H(+) (MNXM1; mnx:PROTON), H, charge 1, SMILES [H+]
- NADPH (MNXM738702; chebi:57783), C21H26N7O17P3, charge -4, SMILES NC(=O)C1=CN([C@@H]2O[C@H](COP(=O)([O-])OP(=O)([O-])OC[C@H]3O[C@@H](N4C=NC5=C4N=CN=C5N)[C@H](OP(=O)([O-])[O-])[C@@H]3O)[C@@H](O)[C@H]2O)C=CC1
- 1-hydroxy-2-methyl-2-(E)-butenyl 4-diphosphate (MNXM1370497; biggM:h2mb4p), C5H10O8P2, charge -2, SMILES CC(=CCOP(=O)([O-])OP(=O)([O-])O)CO
- NADP(+) (MNXM5; chebi:58349), C21H25N7O17P3, charge -3, SMILES NC(=O)C1=CC=C[N+]([C@@H]2O[C@H](COP(=O)([O-])OP(=O)([O-])OC[C@H]3O[C@@H](N4C=NC5=C4N=CN=C5N)[C@H](OP(=O)([O-])[O-])[C@@H]3O)[C@@H](O)[C@H]2O)=C1
- H2O (WATER; mnx:WATER), H2O, charge 0, SMILES [H]O[H]

The same reaction in each source database:
- BiGG MECDPDH2yc (2C-methyl-D-erythritol 2,4 cyclo diphosphate dehydratase(NADP),apicoplast): 1-hydroxy-2-methyl-2-(E)-butenyl 4-diphosphate + H2O H2O + Nicotinamide adenine dinucleotide phosphate = 2-C-methyl-D-erythritol 2,4-cyclodiphosphate + Nicotinamide adenine dinucleotide phosphate - reduced
- BiGG MECDPDH_syn (2C-methyl-D-erythritol 2,4 cyclodiphosphate dehydratase): 1-hydroxy-2-methyl-2-(E)-butenyl 4-diphosphate + H2O H2O + Nicotinamide adenine dinucleotide phosphate = 2-C-methyl-D-erythritol 2,4-cyclodiphosphate + Nicotinamide adenine dinucleotide phosphate - reduced
